An enzyme

[Reaction]
  [3-methyl-2-oxobutanoate dehydrogenase (2-methylpropanoyl-transferring)] phosphate + H2O = [3-methyl-2-oxobutanoate dehydrogenase (2-methylpropanoyl-transferring)] + phosphate

[Reactions in KEGG]
  [3-Methyl-2-oxobutanoate dehydrogenase (2-methylpropanoyl-transferring)] phosphate + H2O <=> [3-Methyl-2-oxobutanoate dehydrogenase (2-methylpropanoyl-transferring)] + Orthophosphate (R03515)

[Substrates]
  [3-methyl-2-oxobutanoate dehydrogenase (2-methylpropanoyl-transferring)] phosphate; H2O

[Products]
  [3-methyl-2-oxobutanoate dehydrogenase (2-methylpropanoyl-transferring)]; phosphate

The enzyme described above: [3-methyl-2-oxobutanoate dehydrogenase (2-methylpropanoyl-transferring)]-phosphatase
EC 3.1.3.52
Class: Hydrolases > Acting on ester bonds > Phosphoric-monoester hydrolases
Systematic name: [3-methyl-2-oxobutanoate dehydrogenase (2-methylpropanoyl-transferring)]-phosphate phosphohydrolase
Also called: branched-chain oxo-acid dehydrogenase phosphatase; branched-chain 2-keto acid dehydrogenase phosphatase; branched-chain alpha-keto acid dehydrogenase phosphatase; BCKDH (ambiguous); [3-methyl-2-oxobutanoate dehydrogenase (lipoamide)]-phosphatase; [3-methyl-2-oxobutanoate dehydrogenase (lipoamide)]-phosphate phosphohydrolase

[Comment]
  A mitochondrial enzyme associated with the 3-methyl-2-oxobutanoate dehydrogenase complex. Simultaneously dephosphorylates and activates EC 1.2.4.4 3-methyl-2-oxobutanoate dehydrogenase (2-methylpropanoyl-transferring), that has been inactivated by phosphorylation.

[History]
  EC 3.1.3.52 created 1986

[References]
  Fatania HR et al. Dephosphorylation and reactivation of phosphorylated purified ox-kidney branched-chain dehydrogenase complex by co-purified phosphatase. FEBS Lett 158:234-8 (1983) PMID:6307746
  Reed LJ et al. Regulation of mammalian pyruvate and branched-chain alpha-keto acid dehydrogenase complexes by phosphorylation-dephosphorylation. Curr Top Cell Regul 27:41-9 (1985) PMID:3004826
